Relations of Homo sapiens LHFPL2 in Comparative Toxicogenomics Database, through Pathway Commons
This database curates links between chemicals and genes. Its gene-to-gene pairs are inferred by rule, often only because both genes are linked to the same chemical, so the cited papers may not show a direct effect.

LHFPL2 has its expression controlled by INS [PMID 28628672]; TGFB1 [PMID 30165855].
LHFPL2 is affected by 17beta-estradiol [PMID 30165855]; 3-isobutyl-1-methyl-7H-xanthine [PMID 28628672]; 4,4'-sulfonyldiphenol [PMID 28628672]; CGP 52608 [PMID 28238834]; N-Nitrosopyrrolidine [PMID 32234424]; aflatoxin B1 [PMID 30157460]; all-trans-retinoic acid [PMID 20488242, 23724009]; aristolochic acid A [PMID 33212167]; atrazine [PMID 22378314]; benzene [PMID 19162166]; benzo[a]pyrene [PMID 19770486, 20064835, 21839799, 27901495, 30157460]; bisphenol A [PMID 25047013, 27685785, 28628672, 29275510, 31601247, 33296240]; calcitriol [PMID 21592394]; cyclosporin A [PMID 19770486, 20106945, 25562108]; dexamethasone [PMID 28628672]; ethanol [PMID 29432896]; fulvestrant [PMID 31601247]; indometacin [PMID 28628672]; methylarsonous acid [PMID 24625837]; paracetamol [PMID 29067470, 33387578]; perfluorononanoic acid [PMID 32588087]; phenobarbital [PMID 19159669, 23091169]; piroxicam [PMID 21858171]; testosterone [PMID 21592394]; thapsigargin [PMID 22378314].
LHFPL2 is affected by triclosan [PMID 30510588]; tunicamycin [PMID 22378314]; valproic acid [PMID 25979313].
LHFPL2 is in a complex with RORA.